methoctramine
Rattus norvegicus, Comparative Toxicogenomics Database, MeSH C054938

Methoctramine analog results in increased phosphorylation of protein:
- Mapk1, Mapk3 (PMID 19576191)

Methoctramine analog results in increased expression of protein:
- Tp53 (PMID 19576191)

Interactions in context:
- methoctramine inhibits the reaction [Mevinphos affects the localization of and affects the activity of NFKB1 protein] (PMID 17395621)
- methoctramine inhibits the reaction [Mevinphos results in increased expression of NOS1 protein] (PMID 17395621)
- methoctramine inhibits the reaction [Mevinphos results in increased expression of NOS2 protein] (PMID 17395621)
- methoctramine inhibits the reaction [Mevinphos affects the localization of and affects the activity of RELA protein] (PMID 17395621)

Effects on cell and tissue processes:
- methoctramine inhibits the reaction [Cocaine results in increased vasoconstriction], in Cardiovascular System (PMID 12730277)
